RHEA:50612: decanal + NADP(+) = (2E)-decenal + NADPH + H(+)

Participants:
- decanal: CHEBI:31457; formula C10H20O, charge 0; SMILES CCCCCCCCCC=O
- NADP(+) [NADP(3−)]: CHEBI:58349; formula C21H25N7O17P3, charge -3; SMILES NC(=O)c1ccc[n+]([C@@H]2O[C@H](COP(=O)([O-])OP(=O)([O-])OC[C@H]3O[C@@H](n4cnc5c(N)ncnc54)[C@H](OP(=O)([O-])[O-])[C@@H]3O)[C@@H](O)[C@H]2O)c1
- (2E)-decenal [(2E)-dec-2-enal]: CHEBI:133455; formula C10H18O, charge 0; SMILES CCCCCCC/C=C/C=O
- NADPH [NADPH(4−)]: CHEBI:57783; formula C21H26N7O17P3, charge -4; SMILES NC(=O)C1=CN([C@@H]2O[C@H](COP(=O)([O-])OP(=O)([O-])OC[C@H]3O[C@@H](n4cnc5c(N)ncnc54)[C@H](OP(=O)([O-])[O-])[C@@H]3O)[C@@H](O)[C@H]2O)C=CC1
- H(+) [hydron]: CHEBI:15378; formula H, charge 1; SMILES [H+]
Reaction SMILES (left to right): [H]C(=O)CCCCCCCCC.NC(=O)C1=CC=C[N+]([C@@H]2O[C@H](COP(=O)([O-])OP(=O)([O-])OC[C@H]3O[C@@H](N4C=NC5=C4N=CN=C5N)[C@H](OP(=O)([O-])[O-])[C@@H]3O)[C@@H](O)[C@H]2O)=C1>>CCCCCCC/C=C/C=O.NC(=O)C1=CN([C@@H]2O[C@H](COP(=O)([O-])OP(=O)([O-])OC[C@H]3O[C@@H](N4C=NC5=C4N=CN=C5N)[C@H](OP(=O)([O-])[O-])[C@@H]3O)[C@@H](O)[C@H]2O)C=CC1.[H+]
Status: approved, chemically balanced.
Specific form of: 2,3-saturated fatty aldehyde + NADP(+) = (2E)-fatty aldehyde + NADPH + H(+) (RHEA:44724)

Enzymes curated in Swiss-Prot (7 proteins, 7 organisms):
- Homo sapiens (Human): PTGR1, Prostaglandin reductase 1 (Q14914; physiological direction right-to-left; experimental; PMID:25619643)
- Rattus norvegicus (Rat): Ptgr1, Prostaglandin reductase 1 (P97584; physiological direction right-to-left; experimental; PMID:11524419)
- Bos taurus (Bovine): PTGR1, Prostaglandin reductase 1 (Q3SZJ4; physiological direction right-to-left; by similarity)
- Cavia porcellus (Guinea pig): Ptgr1, Prostaglandin reductase 1 (Q9EQZ5; physiological direction right-to-left; by similarity)
- Mus musculus (Mouse): Ptgr1, Prostaglandin reductase 1 (Q91YR9; physiological direction right-to-left; by similarity)
- Oryctolagus cuniculus (Rabbit): PTGR1, Prostaglandin reductase 1 (Q28719; physiological direction right-to-left; by similarity)
- Sus scrofa (Pig): PTGR1, Prostaglandin reductase 1 (Q29073; physiological direction right-to-left; by similarity)

Literature: PMID:11524419, PMID:25619643
